Reaction: 2 4-tert-Butylphenoxy radical (MNXM1137158) + 2 H2O (WATER) = 2 4-tert-butylphenol (MNXM37736) + H2O2 (MNXM732620)
Not balanced or not checked.

The same reaction in each source database:
- SABIO-RK: H2O2 + 2 4-tert-Butylphenol = 2 H2O + 2 4-tert-Butylphenoxy radical

Names: peroxidase
EC numbers: 1.11.1.7 (peroxidase)
Source identifiers: SABIO-RK 11445
MetaNetX MNXR194723
